Relationship between ascorbate synthesis and the electron transport chain (ETC) of plant mitochondria
Generation and characterization of a double-knockout
Arabidopsis thaliana line lacking expression of AOX1a and VTC2. E.V. Garmash, et al. Vavilovskii Zhurnal Genet Selektsii. 2026 Apr;30(2). PMC13149940, F1

The ETC components in the inner mitochondrial membrane are shown: from the ubiquinone pool (UQ/UQH2) electrons are transferred via the alternative pathway (AP) catalyzed by alternative oxidase (AOX) and via the cytochrome pathway through complex III, cytochrome c, and complex IV. GGP denotes GDP-L-galactose phosphorylase. L-galactono-1,4-lactone (GL), synthesized through the L-galactose pathway and transported from the cytosol into the mitochondrial intermembrane space (IMS), is oxidized to ascorbate by L-galactono-1,4-lactone dehydrogenase (GLDG), which transfers electrons to cytochrome c. Electron transport along the ETC is coupled with proton pumping into the intermembrane space and the “return” of protons into the matrix via ATP synthase, driving ATP production
